Reaction: diphosphate (MNXM11) + macrophomene (MNXM1378018) = all-trans-hexaprenyl diphosphate (MNXM726465)
Mass and charge balanced.
Compounds:
- diphosphate (MNXM11; chebi:33019), HO7P2, charge -3, SMILES [H]OP(=O)([O-])OP(=O)([O-])[O-]
- macrophomene (MNXM1378018; chebi:192980), C30H48, charge 0, SMILES C/C1=C\CC/C(C)=C/CC/C(C)=C/[C@@H]2[C@@H](CC/C(C)=C/CC/C(C)=C/CC1)C2(C)C
- all-trans-hexaprenyl diphosphate (MNXM726465; chebi:58179), C30H49O7P2, charge -3, SMILES CC(C)=CCC/C(C)=C/CC/C(C)=C/CC/C(C)=C/CC/C(C)=C/CC/C(C)=C/COP(=O)([O-])OP(=O)([O-])[O-]

The same reaction in each source database:
- KEGG: all-trans-Hexaprenyl diphosphate <=> Macrophomene + Diphosphate
- Rhea: all-trans-hexaprenyl diphosphate = macrophomene + diphosphate

Names: pentaprenyl-diphosphate diphosphate-lyase [cyclizing, macrophomene-forming]; macrophomene synthase
EC numbers: 4.2.3.221 (macrophomene synthase)
Source identifiers: KEGG R13293, Rhea 77967
MetaNetX MNXR202783
